Organism: Rattus norvegicus
Source: CORUM 5.0

Subunits:
Kcnb1
Kcnb2

Complex: Kcnb1-Kcnb2 complex